STK25: innate immunity interactions
Curated in InnateDB. Organism: Homo sapiens.

APP interacts with STK25 (physical association). protein array, PMID 21832049
IKBKG interacts with STK25 (physical association). protein array, PMID 20098747